Ticarbodine (USAN)
KEGG drug D06136

Properties
- Formula: C15H19F3N2S
- Exact mass: 316.1221
- Mol weight: 316.39

Efficacy
- Anthelmintic

Cross-references
- CAS: 31932-09-9
- PubChem: 47207794
- LigandBox: D06136
